HMGB1 (high mobility group box 1)
Signalling relations curated in SPIKE. Organism: Homo sapiens.

Upstream: MYC activates (+) HMGB1 by transcription regulation. MYC putative target genes [Zeller 2006, PMID 17093053]
Upstream: ROS/RNS activates (+) HMGB1 by indirect. promotes translocation to cytoplasm [Tang 2010, PMID 20819940]
Upstream: ICL activates (+) HMGB1 [Rahn 2010, PMID 20658648]
Downstream: HMGB1 inhibits (-) the regulation of BECN1 by BCL2 by physical interaction, acting on BECN1. binds Beclin 1 and blocks Bcl2 interaction, promotes Bcl-2 phosphorylation during starvation [Tang 2010, PMID 20819940]
Interacts with: KPNA3 (IP) [PMID 16713569]; HNRNPK (IP) [PMID 11748221, 16713569]; XPC-HRAD23B (IP) [PMID 19446504]; APEX1 (IP) [PMID 17803946]; RELA (IP) [PMID 16189514]; RB1 (IP) [PMID 16189514]; ERG28 (IP) [PMID 16169070]; TLE5 (IP) [PMID 16713569]; SPI1 [PMID 18173740]; TP53 (IP) [PMID 16713569]; TP73 (Y2H) [PMID 11748232, 17145710]; TLE1 (IP) [PMID 16189514]; TBP (IP) [PMID 8006019, 16713569]; TAF1 (IP) [PMID 16713569]; RIF1 (Y2H) [PMID 17145710]; LRIF1 (Y2H) [PMID 16169070]; UNC119 (IP) [PMID 16169070]; CSNK1A1 [PMID 12062430]; MutS-alpha complex (IP) [PMID 15014079]; C1QBP (IP) [PMID 16713569]; TXN [PMID 18996119]; XPA-RPA (IP) [PMID 19446504]; POLB (IP) [PMID 17803946]; PLAT (IP) [PMID 16189514]; CRMP1 (IP) [PMID 16169070]
Interacts with: AR (IP) [PMID 16713569]; FEN1 (IP) [PMID 17803946]